One subsystem of iLB1027_lipid, a genome-scale metabolic model of Phaeodactylum tricornutum CCAP 1055/1: 1121 reactions and 6 genes (part 8 of 11).

735. Phospholipid: diacylglycerol acyltransferase (16:1(9Z)/20:5(5Z,8Z,11Z,14Z,17Z)/22:6(4Z,7Z,10Z,13Z,16Z,19Z))
   1,2-Diacyl-sn-glycerol(16:1(9Z)/20:5(5Z,8Z,11Z,14Z,17Z)) + Phosphatidylethanolamine(14:0/22:6(4Z,7Z,10Z,13Z,16Z,19Z)) -> 1-Acyl-sn-glycero-3-phosphoethanolamine (n-C14:0) + Triacylglycerol (16:1(9Z)/20:5(5Z,8Z,11Z,14Z,17Z)/22:6(4Z,7Z,10Z,13Z,16Z,19Z))  (cytosol)
   Genes: PHATRDRAFT_49702

736. Phospholipid: diacylglycerol acyltransferase (16:1(9Z)/20:5(5Z,8Z,11Z,14Z,17Z)/22:6(4Z,7Z,10Z,13Z,16Z,19Z))
   1,2-Diacyl-sn-glycerol(16:1(9Z)/20:5(5Z,8Z,11Z,14Z,17Z)) + Phosphatidylethanolamine(16:0/22:6(4Z,7Z,10Z,13Z,16Z,19Z)) -> 1-Acyl-sn-glycero-3-phosphoethanolamine (n-C16:0) + Triacylglycerol (16:1(9Z)/20:5(5Z,8Z,11Z,14Z,17Z)/22:6(4Z,7Z,10Z,13Z,16Z,19Z))  (cytosol)
   Genes: PHATRDRAFT_49702

737. Phospholipid: diacylglycerol acyltransferase (16:1(9Z)/20:5(5Z,8Z,11Z,14Z,17Z)/22:6(4Z,7Z,10Z,13Z,16Z,19Z))
   1,2-Diacyl-sn-glycerol(16:1(9Z)/20:5(5Z,8Z,11Z,14Z,17Z)) + Phosphatidylethanolamine(16:1(9Z)/22:6(4Z,7Z,10Z,13Z,16Z,19Z)) -> 1-Acyl-sn-glycero-3-phosphoethanolamine (n-C16:1) + Triacylglycerol (16:1(9Z)/20:5(5Z,8Z,11Z,14Z,17Z)/22:6(4Z,7Z,10Z,13Z,16Z,19Z))  (cytosol)
   Genes: PHATRDRAFT_49702

738. Phospholipid: diacylglycerol acyltransferase (16:1(9Z)/20:5(5Z,8Z,11Z,14Z,17Z)/18:1(9Z))
   1,2-Diacyl-sn-glycerol(16:1(9Z)/20:5(5Z,8Z,11Z,14Z,17Z)) + Phosphatidylethanolamine(18:1(9Z)/18:1(9Z)) -> 1-Acyl-sn-glycero-3-phosphoethanolamine (n-C18:1) + Triacylglycerol (16:1(9Z)/20:5(5Z,8Z,11Z,14Z,17Z)/18:1(9Z))  (cytosol)
   Genes: PHATRDRAFT_49702

739. Phospholipid: diacylglycerol acyltransferase (16:1(9Z)/20:5(5Z,8Z,11Z,14Z,17Z)/18:1(9Z))
   1,2-Diacyl-sn-glycerol(16:1(9Z)/20:5(5Z,8Z,11Z,14Z,17Z)) + Phosphatidylethanolamine(20:5(5Z,8Z,11Z,14Z,17Z)/18:1(9Z)) -> 1-20:5(5Z,8Z,11Z,14Z,17Z)-2-lysophosphatidylethanolamine + Triacylglycerol (16:1(9Z)/20:5(5Z,8Z,11Z,14Z,17Z)/18:1(9Z))  (cytosol)
   Genes: PHATRDRAFT_49702

740. Phospholipid: diacylglycerol acyltransferase (16:1(9Z)/20:5(5Z,8Z,11Z,14Z,17Z)/18:1(9Z))
   1,2-Diacyl-sn-glycerol(16:1(9Z)/20:5(5Z,8Z,11Z,14Z,17Z)) + Phosphatidylethanolamine(22:6(4Z,7Z,10Z,13Z,16Z,19Z)/18:1(9Z)) -> 1-22:6(4Z,7Z,10Z,13Z,16Z,19Z)-2-lysophosphatidylethanolamine + Triacylglycerol (16:1(9Z)/20:5(5Z,8Z,11Z,14Z,17Z)/18:1(9Z))  (cytosol)
   Genes: PHATRDRAFT_49702

741. Phospholipid: diacylglycerol acyltransferase (16:1(9Z)/20:5(5Z,8Z,11Z,14Z,17Z)/22:6(4Z,7Z,10Z,13Z,16Z,19Z))
   1,2-Diacyl-sn-glycerol(16:1(9Z)/20:5(5Z,8Z,11Z,14Z,17Z)) + Phosphatidylethanolamine(18:0/22:6(4Z,7Z,10Z,13Z,16Z,19Z)) -> 1-Acyl-sn-glycero-3-phosphoethanolamine (n-C18:0) + Triacylglycerol (16:1(9Z)/20:5(5Z,8Z,11Z,14Z,17Z)/22:6(4Z,7Z,10Z,13Z,16Z,19Z))  (cytosol)
   Genes: PHATRDRAFT_49702

742. Phospholipid: diacylglycerol acyltransferase (22:6(4Z,7Z,10Z,13Z,16Z,19Z)/20:5(5Z,8Z,11Z,14Z,17Z)/22:6(4Z,7Z,10Z,13Z,16Z,19Z))
   1,2-Diacyl-sn-glycerol(22:6(4Z,7Z,10Z,13Z,16Z,19Z)/20:5(5Z,8Z,11Z,14Z,17Z)) + Phosphatidylcholine(22:6(4Z,7Z,10Z,13Z,16Z,19Z)/22:6(4Z,7Z,10Z,13Z,16Z,19Z)) -> 1-22:6(4Z,7Z,10Z,13Z,16Z,19Z)-2-lysophosphatidylcholine + Triacylglycerol (22:6(4Z,7Z,10Z,13Z,16Z,19Z)/20:5(5Z,8Z,11Z,14Z,17Z)/22:6(4Z,7Z,10Z,13Z,16Z,19Z))  (cytosol)
   Genes: PHATRDRAFT_49702

743. Phospholipid: diacylglycerol acyltransferase (16:1(9Z)/20:5(5Z,8Z,11Z,14Z,17Z)/22:6(4Z,7Z,10Z,13Z,16Z,19Z))
   1,2-Diacyl-sn-glycerol(16:1(9Z)/20:5(5Z,8Z,11Z,14Z,17Z)) + Phosphatidylethanolamine(18:1(9Z)/22:6(4Z,7Z,10Z,13Z,16Z,19Z)) -> 1-Acyl-sn-glycero-3-phosphoethanolamine (n-C18:1) + Triacylglycerol (16:1(9Z)/20:5(5Z,8Z,11Z,14Z,17Z)/22:6(4Z,7Z,10Z,13Z,16Z,19Z))  (cytosol)
   Genes: PHATRDRAFT_49702

744. Phospholipid: diacylglycerol acyltransferase (16:1(9Z)/20:5(5Z,8Z,11Z,14Z,17Z)/22:6(4Z,7Z,10Z,13Z,16Z,19Z))
   1,2-Diacyl-sn-glycerol(16:1(9Z)/20:5(5Z,8Z,11Z,14Z,17Z)) + Phosphatidylethanolamine(20:5(5Z,8Z,11Z,14Z,17Z)/22:6(4Z,7Z,10Z,13Z,16Z,19Z)) -> 1-20:5(5Z,8Z,11Z,14Z,17Z)-2-lysophosphatidylethanolamine + Triacylglycerol (16:1(9Z)/20:5(5Z,8Z,11Z,14Z,17Z)/22:6(4Z,7Z,10Z,13Z,16Z,19Z))  (cytosol)
   Genes: PHATRDRAFT_49702

745. Phospholipid: diacylglycerol acyltransferase (16:1(9Z)/20:5(5Z,8Z,11Z,14Z,17Z)/22:6(4Z,7Z,10Z,13Z,16Z,19Z))
   1,2-Diacyl-sn-glycerol(16:1(9Z)/20:5(5Z,8Z,11Z,14Z,17Z)) + Phosphatidylethanolamine(22:6(4Z,7Z,10Z,13Z,16Z,19Z)/22:6(4Z,7Z,10Z,13Z,16Z,19Z)) -> 1-22:6(4Z,7Z,10Z,13Z,16Z,19Z)-2-lysophosphatidylethanolamine + Triacylglycerol (16:1(9Z)/20:5(5Z,8Z,11Z,14Z,17Z)/22:6(4Z,7Z,10Z,13Z,16Z,19Z))  (cytosol)
   Genes: PHATRDRAFT_49702

746. Phospholipid: diacylglycerol acyltransferase (16:1(9Z)/20:5(5Z,8Z,11Z,14Z,17Z)/22:6(4Z,7Z,10Z,13Z,16Z,19Z))
   1,2-Diacyl-sn-glycerol(16:1(9Z)/20:5(5Z,8Z,11Z,14Z,17Z)) + Phosphatidylethanolamine(18:2(9Z,12Z)/22:6(4Z,7Z,10Z,13Z,16Z,19Z)) -> 1-18:2(9Z,12Z)-2-lysophosphatidylethanolamine + Triacylglycerol (16:1(9Z)/20:5(5Z,8Z,11Z,14Z,17Z)/22:6(4Z,7Z,10Z,13Z,16Z,19Z))  (cytosol)
   Genes: PHATRDRAFT_49702

747. Phospholipid: diacylglycerol acyltransferase (16:1(9Z)/20:5(5Z,8Z,11Z,14Z,17Z)/18:2(9Z,12Z))
   1,2-Diacyl-sn-glycerol(16:1(9Z)/20:5(5Z,8Z,11Z,14Z,17Z)) + Phosphatidylcholine(14:0/18:2(9Z,12Z)) -> 1-14:0-2-lysophosphatidylcholine + Triacylglycerol (16:1(9Z)/20:5(5Z,8Z,11Z,14Z,17Z)/18:2(9Z,12Z))  (cytosol)
   Genes: PHATRDRAFT_49702

748. Phospholipid: diacylglycerol acyltransferase (16:1(9Z)/20:5(5Z,8Z,11Z,14Z,17Z)/18:1(9Z))
   1,2-Diacyl-sn-glycerol(16:1(9Z)/20:5(5Z,8Z,11Z,14Z,17Z)) + Phosphatidylethanolamine(18:2(9Z,12Z)/18:1(9Z)) -> 1-18:2(9Z,12Z)-2-lysophosphatidylethanolamine + Triacylglycerol (16:1(9Z)/20:5(5Z,8Z,11Z,14Z,17Z)/18:1(9Z))  (cytosol)
   Genes: PHATRDRAFT_49702

749. Phospholipid: diacylglycerol acyltransferase (14:0/20:5(5Z,8Z,11Z,14Z,17Z)/16:1(9Z))
   1,2-Diacyl-sn-glycerol(14:0/20:5(5Z,8Z,11Z,14Z,17Z)) + Phosphatidylcholine(14:0/16:1(9Z)) -> 1-14:0-2-lysophosphatidylcholine + Triacylglycerol (14:0/20:5(5Z,8Z,11Z,14Z,17Z)/16:1(9Z))  (cytosol)
   Genes: PHATRDRAFT_49702

750. Phospholipid: diacylglycerol acyltransferase (14:0/20:5(5Z,8Z,11Z,14Z,17Z)/16:1(9Z))
   1,2-Diacyl-sn-glycerol(14:0/20:5(5Z,8Z,11Z,14Z,17Z)) + Phosphatidylcholine(16:0/16:1(9Z)) -> 1-16:0-2-lysophosphatidylcholine + Triacylglycerol (14:0/20:5(5Z,8Z,11Z,14Z,17Z)/16:1(9Z))  (cytosol)
   Genes: PHATRDRAFT_49702

751. Phospholipid: diacylglycerol acyltransferase (14:0/20:5(5Z,8Z,11Z,14Z,17Z)/16:1(9Z))
   1,2-Diacyl-sn-glycerol(14:0/20:5(5Z,8Z,11Z,14Z,17Z)) + Phosphatidylcholine(16:1(9Z)/16:1(9Z)) -> 1-16:1(9Z)-2-lysophosphatidylcholine + Triacylglycerol (14:0/20:5(5Z,8Z,11Z,14Z,17Z)/16:1(9Z))  (cytosol)
   Genes: PHATRDRAFT_49702

752. Phospholipid: diacylglycerol acyltransferase (14:0/20:5(5Z,8Z,11Z,14Z,17Z)/16:1(9Z))
   1,2-Diacyl-sn-glycerol(14:0/20:5(5Z,8Z,11Z,14Z,17Z)) + Phosphatidylcholine(18:0/16:1(9Z)) -> 1-18:0-2-lysophosphatidylcholine + Triacylglycerol (14:0/20:5(5Z,8Z,11Z,14Z,17Z)/16:1(9Z))  (cytosol)
   Genes: PHATRDRAFT_49702

753. Phospholipid: diacylglycerol acyltransferase (14:0/20:5(5Z,8Z,11Z,14Z,17Z)/16:1(9Z))
   1,2-Diacyl-sn-glycerol(14:0/20:5(5Z,8Z,11Z,14Z,17Z)) + Phosphatidylcholine(18:1(9Z)/16:1(9Z)) -> 1-18:1(9Z)-2-lysophosphatidylcholine + Triacylglycerol (14:0/20:5(5Z,8Z,11Z,14Z,17Z)/16:1(9Z))  (cytosol)
   Genes: PHATRDRAFT_49702

754. Phospholipid: diacylglycerol acyltransferase (14:0/20:5(5Z,8Z,11Z,14Z,17Z)/16:1(9Z))
   1,2-Diacyl-sn-glycerol(14:0/20:5(5Z,8Z,11Z,14Z,17Z)) + Phosphatidylcholine(20:5(5Z,8Z,11Z,14Z,17Z)/16:1(9Z)) -> 1-20:5(5Z,8Z,11Z,14Z,17Z)-2-lysophosphatidylcholine + Triacylglycerol (14:0/20:5(5Z,8Z,11Z,14Z,17Z)/16:1(9Z))  (cytosol)
   Genes: PHATRDRAFT_49702

755. Phospholipid: diacylglycerol acyltransferase (16:1(9Z)/20:5(5Z,8Z,11Z,14Z,17Z)/18:2(9Z,12Z))
   1,2-Diacyl-sn-glycerol(16:1(9Z)/20:5(5Z,8Z,11Z,14Z,17Z)) + Phosphatidylcholine(16:0/18:2(9Z,12Z)) -> 1-16:0-2-lysophosphatidylcholine + Triacylglycerol (16:1(9Z)/20:5(5Z,8Z,11Z,14Z,17Z)/18:2(9Z,12Z))  (cytosol)
   Genes: PHATRDRAFT_49702

756. Phospholipid: diacylglycerol acyltransferase (16:1(9Z)/20:5(5Z,8Z,11Z,14Z,17Z)/18:2(9Z,12Z))
   1,2-Diacyl-sn-glycerol(16:1(9Z)/20:5(5Z,8Z,11Z,14Z,17Z)) + Phosphatidylcholine(16:1(9Z)/18:2(9Z,12Z)) -> 1-16:1(9Z)-2-lysophosphatidylcholine + Triacylglycerol (16:1(9Z)/20:5(5Z,8Z,11Z,14Z,17Z)/18:2(9Z,12Z))  (cytosol)
   Genes: PHATRDRAFT_49702

757. Phospholipid: diacylglycerol acyltransferase (16:1(9Z)/20:5(5Z,8Z,11Z,14Z,17Z)/18:2(9Z,12Z))
   1,2-Diacyl-sn-glycerol(16:1(9Z)/20:5(5Z,8Z,11Z,14Z,17Z)) + Phosphatidylcholine(18:0/18:2(9Z,12Z)) -> 1-18:0-2-lysophosphatidylcholine + Triacylglycerol (16:1(9Z)/20:5(5Z,8Z,11Z,14Z,17Z)/18:2(9Z,12Z))  (cytosol)
   Genes: PHATRDRAFT_49702

758. Phospholipid: diacylglycerol acyltransferase (14:0/20:5(5Z,8Z,11Z,14Z,17Z)/16:1(9Z))
   1,2-Diacyl-sn-glycerol(14:0/20:5(5Z,8Z,11Z,14Z,17Z)) + Phosphatidylcholine(22:6(4Z,7Z,10Z,13Z,16Z,19Z)/16:1(9Z)) -> 1-22:6(4Z,7Z,10Z,13Z,16Z,19Z)-2-lysophosphatidylcholine + Triacylglycerol (14:0/20:5(5Z,8Z,11Z,14Z,17Z)/16:1(9Z))  (cytosol)
   Genes: PHATRDRAFT_49702

759. Phospholipid: diacylglycerol acyltransferase (14:0/20:5(5Z,8Z,11Z,14Z,17Z)/16:1(9Z))
   1,2-Diacyl-sn-glycerol(14:0/20:5(5Z,8Z,11Z,14Z,17Z)) + Phosphatidylcholine(18:2(9Z,12Z)/16:1(9Z)) -> 1-18:2(9Z,12Z)-2-lysophosphatidylcholine + Triacylglycerol (14:0/20:5(5Z,8Z,11Z,14Z,17Z)/16:1(9Z))  (cytosol)
   Genes: PHATRDRAFT_49702

760. Phospholipid: diacylglycerol acyltransferase (16:1(9Z)/20:5(5Z,8Z,11Z,14Z,17Z)/18:2(9Z,12Z))
   1,2-Diacyl-sn-glycerol(16:1(9Z)/20:5(5Z,8Z,11Z,14Z,17Z)) + Phosphatidylcholine(18:2(9Z,12Z)/18:2(9Z,12Z)) -> 1-18:2(9Z,12Z)-2-lysophosphatidylcholine + Triacylglycerol (16:1(9Z)/20:5(5Z,8Z,11Z,14Z,17Z)/18:2(9Z,12Z))  (cytosol)
   Genes: PHATRDRAFT_49702

761. Phospholipid: diacylglycerol acyltransferase (16:1(9Z)/20:5(5Z,8Z,11Z,14Z,17Z)/18:2(9Z,12Z))
   1,2-Diacyl-sn-glycerol(16:1(9Z)/20:5(5Z,8Z,11Z,14Z,17Z)) + Phosphatidylcholine(18:1(9Z)/18:2(9Z,12Z)) -> 1-18:1(9Z)-2-lysophosphatidylcholine + Triacylglycerol (16:1(9Z)/20:5(5Z,8Z,11Z,14Z,17Z)/18:2(9Z,12Z))  (cytosol)
   Genes: PHATRDRAFT_49702

762. Phospholipid: diacylglycerol acyltransferase (22:6(4Z,7Z,10Z,13Z,16Z,19Z)/20:5(5Z,8Z,11Z,14Z,17Z)/22:6(4Z,7Z,10Z,13Z,16Z,19Z))
   1,2-Diacyl-sn-glycerol(22:6(4Z,7Z,10Z,13Z,16Z,19Z)/20:5(5Z,8Z,11Z,14Z,17Z)) + Phosphatidylcholine(18:2(9Z,12Z)/22:6(4Z,7Z,10Z,13Z,16Z,19Z)) -> 1-18:2(9Z,12Z)-2-lysophosphatidylcholine + Triacylglycerol (22:6(4Z,7Z,10Z,13Z,16Z,19Z)/20:5(5Z,8Z,11Z,14Z,17Z)/22:6(4Z,7Z,10Z,13Z,16Z,19Z))  (cytosol)
   Genes: PHATRDRAFT_49702

763. Phospholipid: diacylglycerol acyltransferase (16:1(9Z)/20:5(5Z,8Z,11Z,14Z,17Z)/18:2(9Z,12Z))
   1,2-Diacyl-sn-glycerol(16:1(9Z)/20:5(5Z,8Z,11Z,14Z,17Z)) + Phosphatidylcholine(20:5(5Z,8Z,11Z,14Z,17Z)/18:2(9Z,12Z)) -> 1-20:5(5Z,8Z,11Z,14Z,17Z)-2-lysophosphatidylcholine + Triacylglycerol (16:1(9Z)/20:5(5Z,8Z,11Z,14Z,17Z)/18:2(9Z,12Z))  (cytosol)
   Genes: PHATRDRAFT_49702

764. Phospholipid: diacylglycerol acyltransferase (16:1(9Z)/20:5(5Z,8Z,11Z,14Z,17Z)/18:2(9Z,12Z))
   1,2-Diacyl-sn-glycerol(16:1(9Z)/20:5(5Z,8Z,11Z,14Z,17Z)) + Phosphatidylcholine(22:6(4Z,7Z,10Z,13Z,16Z,19Z)/18:2(9Z,12Z)) -> 1-22:6(4Z,7Z,10Z,13Z,16Z,19Z)-2-lysophosphatidylcholine + Triacylglycerol (16:1(9Z)/20:5(5Z,8Z,11Z,14Z,17Z)/18:2(9Z,12Z))  (cytosol)
   Genes: PHATRDRAFT_49702

765. Phospholipid: diacylglycerol acyltransferase (14:0/20:5(5Z,8Z,11Z,14Z,17Z)/16:1(9Z))
   1,2-Diacyl-sn-glycerol(14:0/20:5(5Z,8Z,11Z,14Z,17Z)) + Phosphatidylethanolamine(14:0/16:1(9Z)) -> 1-Acyl-sn-glycero-3-phosphoethanolamine (n-C14:0) + Triacylglycerol (14:0/20:5(5Z,8Z,11Z,14Z,17Z)/16:1(9Z))  (cytosol)
   Genes: PHATRDRAFT_49702

766. Phospholipid: diacylglycerol acyltransferase (14:0/20:5(5Z,8Z,11Z,14Z,17Z)/16:1(9Z))
   1,2-Diacyl-sn-glycerol(14:0/20:5(5Z,8Z,11Z,14Z,17Z)) + Phosphatidylethanolamine(16:0/16:1(9Z)) -> 1-Acyl-sn-glycero-3-phosphoethanolamine (n-C16:0) + Triacylglycerol (14:0/20:5(5Z,8Z,11Z,14Z,17Z)/16:1(9Z))  (cytosol)
   Genes: PHATRDRAFT_49702

767. Phospholipid: diacylglycerol acyltransferase (14:0/20:5(5Z,8Z,11Z,14Z,17Z)/16:1(9Z))
   1,2-Diacyl-sn-glycerol(14:0/20:5(5Z,8Z,11Z,14Z,17Z)) + Phosphatidylethanolamine (dihexadec-9enoyl, n-C16:1) -> 1-Acyl-sn-glycero-3-phosphoethanolamine (n-C16:1) + Triacylglycerol (14:0/20:5(5Z,8Z,11Z,14Z,17Z)/16:1(9Z))  (cytosol)
   Genes: PHATRDRAFT_49702

768. Phospholipid: diacylglycerol acyltransferase (14:0/20:5(5Z,8Z,11Z,14Z,17Z)/16:1(9Z))
   1,2-Diacyl-sn-glycerol(14:0/20:5(5Z,8Z,11Z,14Z,17Z)) + Phosphatidylethanolamine(18:0/16:1(9Z)) -> 1-Acyl-sn-glycero-3-phosphoethanolamine (n-C18:0) + Triacylglycerol (14:0/20:5(5Z,8Z,11Z,14Z,17Z)/16:1(9Z))  (cytosol)
   Genes: PHATRDRAFT_49702

769. Phospholipid: diacylglycerol acyltransferase (14:0/20:5(5Z,8Z,11Z,14Z,17Z)/16:1(9Z))
   1,2-Diacyl-sn-glycerol(14:0/20:5(5Z,8Z,11Z,14Z,17Z)) + Phosphatidylethanolamine(18:1(9Z)/16:1(9Z)) -> 1-Acyl-sn-glycero-3-phosphoethanolamine (n-C18:1) + Triacylglycerol (14:0/20:5(5Z,8Z,11Z,14Z,17Z)/16:1(9Z))  (cytosol)
   Genes: PHATRDRAFT_49702

770. Phospholipid: diacylglycerol acyltransferase (16:1(9Z)/20:5(5Z,8Z,11Z,14Z,17Z)/18:2(9Z,12Z))
   1,2-Diacyl-sn-glycerol(16:1(9Z)/20:5(5Z,8Z,11Z,14Z,17Z)) + Phosphatidylethanolamine(14:0/18:2(9Z,12Z)) -> 1-Acyl-sn-glycero-3-phosphoethanolamine (n-C14:0) + Triacylglycerol (16:1(9Z)/20:5(5Z,8Z,11Z,14Z,17Z)/18:2(9Z,12Z))  (cytosol)
   Genes: PHATRDRAFT_49702

771. Phospholipid: diacylglycerol acyltransferase (16:1(9Z)/20:5(5Z,8Z,11Z,14Z,17Z)/18:2(9Z,12Z))
   1,2-Diacyl-sn-glycerol(16:1(9Z)/20:5(5Z,8Z,11Z,14Z,17Z)) + Phosphatidylethanolamine(16:0/18:2(9Z,12Z)) -> 1-Acyl-sn-glycero-3-phosphoethanolamine (n-C16:0) + Triacylglycerol (16:1(9Z)/20:5(5Z,8Z,11Z,14Z,17Z)/18:2(9Z,12Z))  (cytosol)
   Genes: PHATRDRAFT_49702

772. Phospholipid: diacylglycerol acyltransferase (22:6(4Z,7Z,10Z,13Z,16Z,19Z)/20:5(5Z,8Z,11Z,14Z,17Z)/22:6(4Z,7Z,10Z,13Z,16Z,19Z))
   1,2-Diacyl-sn-glycerol(22:6(4Z,7Z,10Z,13Z,16Z,19Z)/20:5(5Z,8Z,11Z,14Z,17Z)) + Phosphatidylethanolamine(14:0/22:6(4Z,7Z,10Z,13Z,16Z,19Z)) -> 1-Acyl-sn-glycero-3-phosphoethanolamine (n-C14:0) + Triacylglycerol (22:6(4Z,7Z,10Z,13Z,16Z,19Z)/20:5(5Z,8Z,11Z,14Z,17Z)/22:6(4Z,7Z,10Z,13Z,16Z,19Z))  (cytosol)
   Genes: PHATRDRAFT_49702

773. Phospholipid: diacylglycerol acyltransferase (14:0/20:5(5Z,8Z,11Z,14Z,17Z)/16:1(9Z))
   1,2-Diacyl-sn-glycerol(14:0/20:5(5Z,8Z,11Z,14Z,17Z)) + Phosphatidylethanolamine(20:5(5Z,8Z,11Z,14Z,17Z)/16:1(9Z)) -> 1-20:5(5Z,8Z,11Z,14Z,17Z)-2-lysophosphatidylethanolamine + Triacylglycerol (14:0/20:5(5Z,8Z,11Z,14Z,17Z)/16:1(9Z))  (cytosol)
   Genes: PHATRDRAFT_49702

774. Phospholipid: diacylglycerol acyltransferase (22:6(4Z,7Z,10Z,13Z,16Z,19Z)/20:5(5Z,8Z,11Z,14Z,17Z)/22:6(4Z,7Z,10Z,13Z,16Z,19Z))
   1,2-Diacyl-sn-glycerol(22:6(4Z,7Z,10Z,13Z,16Z,19Z)/20:5(5Z,8Z,11Z,14Z,17Z)) + Phosphatidylethanolamine(16:0/22:6(4Z,7Z,10Z,13Z,16Z,19Z)) -> 1-Acyl-sn-glycero-3-phosphoethanolamine (n-C16:0) + Triacylglycerol (22:6(4Z,7Z,10Z,13Z,16Z,19Z)/20:5(5Z,8Z,11Z,14Z,17Z)/22:6(4Z,7Z,10Z,13Z,16Z,19Z))  (cytosol)
   Genes: PHATRDRAFT_49702

775. Phospholipid: diacylglycerol acyltransferase (14:0/20:5(5Z,8Z,11Z,14Z,17Z)/16:1(9Z))
   1,2-Diacyl-sn-glycerol(14:0/20:5(5Z,8Z,11Z,14Z,17Z)) + Phosphatidylethanolamine(22:6(4Z,7Z,10Z,13Z,16Z,19Z)/16:1(9Z)) -> 1-22:6(4Z,7Z,10Z,13Z,16Z,19Z)-2-lysophosphatidylethanolamine + Triacylglycerol (14:0/20:5(5Z,8Z,11Z,14Z,17Z)/16:1(9Z))  (cytosol)
   Genes: PHATRDRAFT_49702

776. Phospholipid: diacylglycerol acyltransferase (14:0/20:5(5Z,8Z,11Z,14Z,17Z)/16:1(9Z))
   1,2-Diacyl-sn-glycerol(14:0/20:5(5Z,8Z,11Z,14Z,17Z)) + Phosphatidylethanolamine(18:2(9Z,12Z)/16:1(9Z)) -> 1-18:2(9Z,12Z)-2-lysophosphatidylethanolamine + Triacylglycerol (14:0/20:5(5Z,8Z,11Z,14Z,17Z)/16:1(9Z))  (cytosol)
   Genes: PHATRDRAFT_49702

777. Phospholipid: diacylglycerol acyltransferase (16:0/16:1(9Z)/16:1(9Z))
   1,2-Diacyl-sn-glycerol(16:0/16:1(9Z)) + Phosphatidylcholine(18:2(9Z,12Z)/16:1(9Z)) -> 1-18:2(9Z,12Z)-2-lysophosphatidylcholine + Triacylglycerol (16:0/16:1(9Z)/16:1(9Z))  (cytosol)
   Genes: PHATRDRAFT_49702

778. Phospholipid: diacylglycerol acyltransferase (16:0/16:1(9Z)/16:1(9Z))
   1,2-Diacyl-sn-glycerol(16:0/16:1(9Z)) + Phosphatidylethanolamine(14:0/16:1(9Z)) -> 1-Acyl-sn-glycero-3-phosphoethanolamine (n-C14:0) + Triacylglycerol (16:0/16:1(9Z)/16:1(9Z))  (cytosol)
   Genes: PHATRDRAFT_49702

779. Phospholipid: diacylglycerol acyltransferase (16:0/16:1(9Z)/16:1(9Z))
   1,2-Diacyl-sn-glycerol(16:0/16:1(9Z)) + Phosphatidylethanolamine(16:0/16:1(9Z)) -> 1-Acyl-sn-glycero-3-phosphoethanolamine (n-C16:0) + Triacylglycerol (16:0/16:1(9Z)/16:1(9Z))  (cytosol)
   Genes: PHATRDRAFT_49702

780. Phospholipid: diacylglycerol acyltransferase (16:0/20:5(5Z,8Z,11Z,14Z,17Z)/16:0)
   1,2-Diacyl-sn-glycerol(16:0/20:5(5Z,8Z,11Z,14Z,17Z)) + Phosphatidylcholine(14:0/16:0) -> 1-14:0-2-lysophosphatidylcholine + Triacylglycerol (16:0/20:5(5Z,8Z,11Z,14Z,17Z)/16:0)  (cytosol)
   Genes: PHATRDRAFT_49702

781. Phospholipid: diacylglycerol acyltransferase (16:0/16:1(9Z)/16:1(9Z))
   1,2-Diacyl-sn-glycerol(16:0/16:1(9Z)) + Phosphatidylethanolamine (dihexadec-9enoyl, n-C16:1) -> 1-Acyl-sn-glycero-3-phosphoethanolamine (n-C16:1) + Triacylglycerol (16:0/16:1(9Z)/16:1(9Z))  (cytosol)
   Genes: PHATRDRAFT_49702

782. Phospholipid: diacylglycerol acyltransferase (16:0/20:5(5Z,8Z,11Z,14Z,17Z)/16:0)
   1,2-Diacyl-sn-glycerol(16:0/20:5(5Z,8Z,11Z,14Z,17Z)) + Phosphatidylcholine(16:0/16:0) -> 1-16:0-2-lysophosphatidylcholine + Triacylglycerol (16:0/20:5(5Z,8Z,11Z,14Z,17Z)/16:0)  (cytosol)
   Genes: PHATRDRAFT_49702

783. Phospholipid: diacylglycerol acyltransferase (16:0/16:1(9Z)/16:1(9Z))
   1,2-Diacyl-sn-glycerol(16:0/16:1(9Z)) + Phosphatidylethanolamine(18:0/16:1(9Z)) -> 1-Acyl-sn-glycero-3-phosphoethanolamine (n-C18:0) + Triacylglycerol (16:0/16:1(9Z)/16:1(9Z))  (cytosol)
   Genes: PHATRDRAFT_49702

784. Phospholipid: diacylglycerol acyltransferase (22:6(4Z,7Z,10Z,13Z,16Z,19Z)/20:5(5Z,8Z,11Z,14Z,17Z)/22:6(4Z,7Z,10Z,13Z,16Z,19Z))
   1,2-Diacyl-sn-glycerol(22:6(4Z,7Z,10Z,13Z,16Z,19Z)/20:5(5Z,8Z,11Z,14Z,17Z)) + Phosphatidylethanolamine(16:1(9Z)/22:6(4Z,7Z,10Z,13Z,16Z,19Z)) -> 1-Acyl-sn-glycero-3-phosphoethanolamine (n-C16:1) + Triacylglycerol (22:6(4Z,7Z,10Z,13Z,16Z,19Z)/20:5(5Z,8Z,11Z,14Z,17Z)/22:6(4Z,7Z,10Z,13Z,16Z,19Z))  (cytosol)
   Genes: PHATRDRAFT_49702

785. Phospholipid: diacylglycerol acyltransferase (16:0/16:1(9Z)/16:1(9Z))
   1,2-Diacyl-sn-glycerol(16:0/16:1(9Z)) + Phosphatidylethanolamine(18:1(9Z)/16:1(9Z)) -> 1-Acyl-sn-glycero-3-phosphoethanolamine (n-C18:1) + Triacylglycerol (16:0/16:1(9Z)/16:1(9Z))  (cytosol)
   Genes: PHATRDRAFT_49702

786. Phospholipid: diacylglycerol acyltransferase (16:0/16:1(9Z)/16:1(9Z))
   1,2-Diacyl-sn-glycerol(16:0/16:1(9Z)) + Phosphatidylethanolamine(20:5(5Z,8Z,11Z,14Z,17Z)/16:1(9Z)) -> 1-20:5(5Z,8Z,11Z,14Z,17Z)-2-lysophosphatidylethanolamine + Triacylglycerol (16:0/16:1(9Z)/16:1(9Z))  (cytosol)
   Genes: PHATRDRAFT_49702

787. Phospholipid: diacylglycerol acyltransferase (16:0/20:5(5Z,8Z,11Z,14Z,17Z)/16:0)
   1,2-Diacyl-sn-glycerol(16:0/20:5(5Z,8Z,11Z,14Z,17Z)) + Phosphatidylcholine(16:1(9Z)/16:0) -> 1-16:1(9Z)-2-lysophosphatidylcholine + Triacylglycerol (16:0/20:5(5Z,8Z,11Z,14Z,17Z)/16:0)  (cytosol)
   Genes: PHATRDRAFT_49702

788. Phospholipid: diacylglycerol acyltransferase (16:0/20:5(5Z,8Z,11Z,14Z,17Z)/16:0)
   1,2-Diacyl-sn-glycerol(16:0/20:5(5Z,8Z,11Z,14Z,17Z)) + Phosphatidylcholine(18:0/16:0) -> 1-18:0-2-lysophosphatidylcholine + Triacylglycerol (16:0/20:5(5Z,8Z,11Z,14Z,17Z)/16:0)  (cytosol)
   Genes: PHATRDRAFT_49702

789. Phospholipid: diacylglycerol acyltransferase (16:0/20:5(5Z,8Z,11Z,14Z,17Z)/16:0)
   1,2-Diacyl-sn-glycerol(16:0/20:5(5Z,8Z,11Z,14Z,17Z)) + Phosphatidylcholine(18:1(9Z)/16:0) -> 1-18:1(9Z)-2-lysophosphatidylcholine + Triacylglycerol (16:0/20:5(5Z,8Z,11Z,14Z,17Z)/16:0)  (cytosol)
   Genes: PHATRDRAFT_49702

790. Phospholipid: diacylglycerol acyltransferase (16:0/20:5(5Z,8Z,11Z,14Z,17Z)/16:0)
   1,2-Diacyl-sn-glycerol(16:0/20:5(5Z,8Z,11Z,14Z,17Z)) + Phosphatidylcholine(20:5(5Z,8Z,11Z,14Z,17Z)/16:0) -> 1-20:5(5Z,8Z,11Z,14Z,17Z)-2-lysophosphatidylcholine + Triacylglycerol (16:0/20:5(5Z,8Z,11Z,14Z,17Z)/16:0)  (cytosol)
   Genes: PHATRDRAFT_49702

791. Phospholipid: diacylglycerol acyltransferase (16:0/20:5(5Z,8Z,11Z,14Z,17Z)/16:0)
   1,2-Diacyl-sn-glycerol(16:0/20:5(5Z,8Z,11Z,14Z,17Z)) + Phosphatidylcholine(22:6(4Z,7Z,10Z,13Z,16Z,19Z)/16:0) -> 1-22:6(4Z,7Z,10Z,13Z,16Z,19Z)-2-lysophosphatidylcholine + Triacylglycerol (16:0/20:5(5Z,8Z,11Z,14Z,17Z)/16:0)  (cytosol)
   Genes: PHATRDRAFT_49702

792. Phospholipid: diacylglycerol acyltransferase (16:0/20:5(5Z,8Z,11Z,14Z,17Z)/16:0)
   1,2-Diacyl-sn-glycerol(16:0/20:5(5Z,8Z,11Z,14Z,17Z)) + Phosphatidylcholine(18:2(9Z,12Z)/16:0) -> 1-18:2(9Z,12Z)-2-lysophosphatidylcholine + Triacylglycerol (16:0/20:5(5Z,8Z,11Z,14Z,17Z)/16:0)  (cytosol)
   Genes: PHATRDRAFT_49702

793. Phospholipid: diacylglycerol acyltransferase (16:0/20:5(5Z,8Z,11Z,14Z,17Z)/16:0)
   1,2-Diacyl-sn-glycerol(16:0/20:5(5Z,8Z,11Z,14Z,17Z)) + Phosphatidylethanolamine(14:0/16:0) -> 1-Acyl-sn-glycero-3-phosphoethanolamine (n-C14:0) + Triacylglycerol (16:0/20:5(5Z,8Z,11Z,14Z,17Z)/16:0)  (cytosol)
   Genes: PHATRDRAFT_49702

794. Phospholipid: diacylglycerol acyltransferase (16:0/20:5(5Z,8Z,11Z,14Z,17Z)/16:0)
   1,2-Diacyl-sn-glycerol(16:0/20:5(5Z,8Z,11Z,14Z,17Z)) + Phosphatidylethanolamine (dihexadecanoyl, n-C16:0) -> 1-Acyl-sn-glycero-3-phosphoethanolamine (n-C16:0) + Triacylglycerol (16:0/20:5(5Z,8Z,11Z,14Z,17Z)/16:0)  (cytosol)
   Genes: PHATRDRAFT_49702

795. Phospholipid: diacylglycerol acyltransferase (16:0/16:1(9Z)/16:1(9Z))
   1,2-Diacyl-sn-glycerol(16:0/16:1(9Z)) + Phosphatidylethanolamine(22:6(4Z,7Z,10Z,13Z,16Z,19Z)/16:1(9Z)) -> 1-22:6(4Z,7Z,10Z,13Z,16Z,19Z)-2-lysophosphatidylethanolamine + Triacylglycerol (16:0/16:1(9Z)/16:1(9Z))  (cytosol)
   Genes: PHATRDRAFT_49702

796. Phospholipid: diacylglycerol acyltransferase (16:0/16:1(9Z)/16:1(9Z))
   1,2-Diacyl-sn-glycerol(16:0/16:1(9Z)) + Phosphatidylethanolamine(18:2(9Z,12Z)/16:1(9Z)) -> 1-18:2(9Z,12Z)-2-lysophosphatidylethanolamine + Triacylglycerol (16:0/16:1(9Z)/16:1(9Z))  (cytosol)
   Genes: PHATRDRAFT_49702

797. Phospholipid: diacylglycerol acyltransferase (20:5(5Z,8Z,11Z,14Z,17Z)/20:5(5Z,8Z,11Z,14Z,17Z)/18:2(9Z,12Z))
   1,2-Diacyl-sn-glycerol(20:5(5Z,8Z,11Z,14Z,17Z)/20:5(5Z,8Z,11Z,14Z,17Z)) + Phosphatidylcholine(14:0/18:2(9Z,12Z)) -> 1-14:0-2-lysophosphatidylcholine + Triacylglycerol (20:5(5Z,8Z,11Z,14Z,17Z)/20:5(5Z,8Z,11Z,14Z,17Z)/18:2(9Z,12Z))  (cytosol)
   Genes: PHATRDRAFT_49702

798. Phospholipid: diacylglycerol acyltransferase (20:5(5Z,8Z,11Z,14Z,17Z)/20:5(5Z,8Z,11Z,14Z,17Z)/18:2(9Z,12Z))
   1,2-Diacyl-sn-glycerol(20:5(5Z,8Z,11Z,14Z,17Z)/20:5(5Z,8Z,11Z,14Z,17Z)) + Phosphatidylcholine(16:0/18:2(9Z,12Z)) -> 1-16:0-2-lysophosphatidylcholine + Triacylglycerol (20:5(5Z,8Z,11Z,14Z,17Z)/20:5(5Z,8Z,11Z,14Z,17Z)/18:2(9Z,12Z))  (cytosol)
   Genes: PHATRDRAFT_49702

799. Phospholipid: diacylglycerol acyltransferase (20:5(5Z,8Z,11Z,14Z,17Z)/20:5(5Z,8Z,11Z,14Z,17Z)/18:2(9Z,12Z))
   1,2-Diacyl-sn-glycerol(20:5(5Z,8Z,11Z,14Z,17Z)/20:5(5Z,8Z,11Z,14Z,17Z)) + Phosphatidylcholine(16:1(9Z)/18:2(9Z,12Z)) -> 1-16:1(9Z)-2-lysophosphatidylcholine + Triacylglycerol (20:5(5Z,8Z,11Z,14Z,17Z)/20:5(5Z,8Z,11Z,14Z,17Z)/18:2(9Z,12Z))  (cytosol)
   Genes: PHATRDRAFT_49702

800. Phospholipid: diacylglycerol acyltransferase (20:5(5Z,8Z,11Z,14Z,17Z)/20:5(5Z,8Z,11Z,14Z,17Z)/18:2(9Z,12Z))
   1,2-Diacyl-sn-glycerol(20:5(5Z,8Z,11Z,14Z,17Z)/20:5(5Z,8Z,11Z,14Z,17Z)) + Phosphatidylcholine(18:0/18:2(9Z,12Z)) -> 1-18:0-2-lysophosphatidylcholine + Triacylglycerol (20:5(5Z,8Z,11Z,14Z,17Z)/20:5(5Z,8Z,11Z,14Z,17Z)/18:2(9Z,12Z))  (cytosol)
   Genes: PHATRDRAFT_49702

801. Phospholipid: diacylglycerol acyltransferase (20:5(5Z,8Z,11Z,14Z,17Z)/20:5(5Z,8Z,11Z,14Z,17Z)/18:2(9Z,12Z))
   1,2-Diacyl-sn-glycerol(20:5(5Z,8Z,11Z,14Z,17Z)/20:5(5Z,8Z,11Z,14Z,17Z)) + Phosphatidylcholine(18:2(9Z,12Z)/18:2(9Z,12Z)) -> 1-18:2(9Z,12Z)-2-lysophosphatidylcholine + Triacylglycerol (20:5(5Z,8Z,11Z,14Z,17Z)/20:5(5Z,8Z,11Z,14Z,17Z)/18:2(9Z,12Z))  (cytosol)
   Genes: PHATRDRAFT_49702

802. Phospholipid: diacylglycerol acyltransferase (20:5(5Z,8Z,11Z,14Z,17Z)/20:5(5Z,8Z,11Z,14Z,17Z)/18:2(9Z,12Z))
   1,2-Diacyl-sn-glycerol(20:5(5Z,8Z,11Z,14Z,17Z)/20:5(5Z,8Z,11Z,14Z,17Z)) + Phosphatidylcholine(18:1(9Z)/18:2(9Z,12Z)) -> 1-18:1(9Z)-2-lysophosphatidylcholine + Triacylglycerol (20:5(5Z,8Z,11Z,14Z,17Z)/20:5(5Z,8Z,11Z,14Z,17Z)/18:2(9Z,12Z))  (cytosol)
   Genes: PHATRDRAFT_49702

803. Phospholipid: diacylglycerol acyltransferase (16:0/20:5(5Z,8Z,11Z,14Z,17Z)/16:0)
   1,2-Diacyl-sn-glycerol(16:0/20:5(5Z,8Z,11Z,14Z,17Z)) + Phosphatidylethanolamine(16:1(9Z)/16:0) -> 1-Acyl-sn-glycero-3-phosphoethanolamine (n-C16:1) + Triacylglycerol (16:0/20:5(5Z,8Z,11Z,14Z,17Z)/16:0)  (cytosol)
   Genes: PHATRDRAFT_49702

804. Phospholipid: diacylglycerol acyltransferase (16:0/20:5(5Z,8Z,11Z,14Z,17Z)/16:0)
   1,2-Diacyl-sn-glycerol(16:0/20:5(5Z,8Z,11Z,14Z,17Z)) + Phosphatidylethanolamine(18:0/16:0) -> 1-Acyl-sn-glycero-3-phosphoethanolamine (n-C18:0) + Triacylglycerol (16:0/20:5(5Z,8Z,11Z,14Z,17Z)/16:0)  (cytosol)
   Genes: PHATRDRAFT_49702

805. Phospholipid: diacylglycerol acyltransferase (16:0/20:5(5Z,8Z,11Z,14Z,17Z)/16:0)
   1,2-Diacyl-sn-glycerol(16:0/20:5(5Z,8Z,11Z,14Z,17Z)) + Phosphatidylethanolamine(18:1(9Z)/16:0) -> 1-Acyl-sn-glycero-3-phosphoethanolamine (n-C18:1) + Triacylglycerol (16:0/20:5(5Z,8Z,11Z,14Z,17Z)/16:0)  (cytosol)
   Genes: PHATRDRAFT_49702

806. Phospholipid: diacylglycerol acyltransferase (16:0/20:5(5Z,8Z,11Z,14Z,17Z)/16:0)
   1,2-Diacyl-sn-glycerol(16:0/20:5(5Z,8Z,11Z,14Z,17Z)) + Phosphatidylethanolamine(20:5(5Z,8Z,11Z,14Z,17Z)/16:0) -> 1-20:5(5Z,8Z,11Z,14Z,17Z)-2-lysophosphatidylethanolamine + Triacylglycerol (16:0/20:5(5Z,8Z,11Z,14Z,17Z)/16:0)  (cytosol)
   Genes: PHATRDRAFT_49702

807. Phospholipid: diacylglycerol acyltransferase (22:6(4Z,7Z,10Z,13Z,16Z,19Z)/20:5(5Z,8Z,11Z,14Z,17Z)/22:6(4Z,7Z,10Z,13Z,16Z,19Z))
   1,2-Diacyl-sn-glycerol(22:6(4Z,7Z,10Z,13Z,16Z,19Z)/20:5(5Z,8Z,11Z,14Z,17Z)) + Phosphatidylethanolamine(18:0/22:6(4Z,7Z,10Z,13Z,16Z,19Z)) -> 1-Acyl-sn-glycero-3-phosphoethanolamine (n-C18:0) + Triacylglycerol (22:6(4Z,7Z,10Z,13Z,16Z,19Z)/20:5(5Z,8Z,11Z,14Z,17Z)/22:6(4Z,7Z,10Z,13Z,16Z,19Z))  (cytosol)
   Genes: PHATRDRAFT_49702

808. Phospholipid: diacylglycerol acyltransferase (16:0/20:5(5Z,8Z,11Z,14Z,17Z)/16:0)
   1,2-Diacyl-sn-glycerol(16:0/20:5(5Z,8Z,11Z,14Z,17Z)) + Phosphatidylethanolamine(22:6(4Z,7Z,10Z,13Z,16Z,19Z)/16:0) -> 1-22:6(4Z,7Z,10Z,13Z,16Z,19Z)-2-lysophosphatidylethanolamine + Triacylglycerol (16:0/20:5(5Z,8Z,11Z,14Z,17Z)/16:0)  (cytosol)
   Genes: PHATRDRAFT_49702

809. Phospholipid: diacylglycerol acyltransferase (16:0/20:5(5Z,8Z,11Z,14Z,17Z)/16:0)
   1,2-Diacyl-sn-glycerol(16:0/20:5(5Z,8Z,11Z,14Z,17Z)) + Phosphatidylethanolamine(18:2(9Z,12Z)/16:0) -> 1-18:2(9Z,12Z)-2-lysophosphatidylethanolamine + Triacylglycerol (16:0/20:5(5Z,8Z,11Z,14Z,17Z)/16:0)  (cytosol)
   Genes: PHATRDRAFT_49702

810. Phospholipid: diacylglycerol acyltransferase (16:0/16:1(9Z)/16:1(9Z))
   1,2-Diacyl-sn-glycerol(16:0/16:1(9Z)) + Phosphatidylcholine(14:0/16:1(9Z)) -> 1-14:0-2-lysophosphatidylcholine + Triacylglycerol (16:0/16:1(9Z)/16:1(9Z))  (cytosol)
   Genes: PHATRDRAFT_49702

811. Phospholipid: diacylglycerol acyltransferase (20:5(5Z,8Z,11Z,14Z,17Z)/20:5(5Z,8Z,11Z,14Z,17Z)/18:2(9Z,12Z))
   1,2-Diacyl-sn-glycerol(20:5(5Z,8Z,11Z,14Z,17Z)/20:5(5Z,8Z,11Z,14Z,17Z)) + Phosphatidylcholine(20:5(5Z,8Z,11Z,14Z,17Z)/18:2(9Z,12Z)) -> 1-20:5(5Z,8Z,11Z,14Z,17Z)-2-lysophosphatidylcholine + Triacylglycerol (20:5(5Z,8Z,11Z,14Z,17Z)/20:5(5Z,8Z,11Z,14Z,17Z)/18:2(9Z,12Z))  (cytosol)
   Genes: PHATRDRAFT_49702

812. Phospholipid: diacylglycerol acyltransferase (20:5(5Z,8Z,11Z,14Z,17Z)/20:5(5Z,8Z,11Z,14Z,17Z)/18:2(9Z,12Z))
   1,2-Diacyl-sn-glycerol(20:5(5Z,8Z,11Z,14Z,17Z)/20:5(5Z,8Z,11Z,14Z,17Z)) + Phosphatidylcholine(22:6(4Z,7Z,10Z,13Z,16Z,19Z)/18:2(9Z,12Z)) -> 1-22:6(4Z,7Z,10Z,13Z,16Z,19Z)-2-lysophosphatidylcholine + Triacylglycerol (20:5(5Z,8Z,11Z,14Z,17Z)/20:5(5Z,8Z,11Z,14Z,17Z)/18:2(9Z,12Z))  (cytosol)
   Genes: PHATRDRAFT_49702

813. Phospholipid: diacylglycerol acyltransferase (16:0/16:1(9Z)/16:1(9Z))
   1,2-Diacyl-sn-glycerol(16:0/16:1(9Z)) + Phosphatidylcholine(16:0/16:1(9Z)) -> 1-16:0-2-lysophosphatidylcholine + Triacylglycerol (16:0/16:1(9Z)/16:1(9Z))  (cytosol)
   Genes: PHATRDRAFT_49702

814. Phospholipid: diacylglycerol acyltransferase (22:6(4Z,7Z,10Z,13Z,16Z,19Z)/20:5(5Z,8Z,11Z,14Z,17Z)/22:6(4Z,7Z,10Z,13Z,16Z,19Z))
   1,2-Diacyl-sn-glycerol(22:6(4Z,7Z,10Z,13Z,16Z,19Z)/20:5(5Z,8Z,11Z,14Z,17Z)) + Phosphatidylethanolamine(18:1(9Z)/22:6(4Z,7Z,10Z,13Z,16Z,19Z)) -> 1-Acyl-sn-glycero-3-phosphoethanolamine (n-C18:1) + Triacylglycerol (22:6(4Z,7Z,10Z,13Z,16Z,19Z)/20:5(5Z,8Z,11Z,14Z,17Z)/22:6(4Z,7Z,10Z,13Z,16Z,19Z))  (cytosol)
   Genes: PHATRDRAFT_49702

815. Phospholipid: diacylglycerol acyltransferase (16:0/16:1(9Z)/16:1(9Z))
   1,2-Diacyl-sn-glycerol(16:0/16:1(9Z)) + Phosphatidylcholine(16:1(9Z)/16:1(9Z)) -> 1-16:1(9Z)-2-lysophosphatidylcholine + Triacylglycerol (16:0/16:1(9Z)/16:1(9Z))  (cytosol)
   Genes: PHATRDRAFT_49702

816. Phospholipid: diacylglycerol acyltransferase (16:0/16:1(9Z)/16:1(9Z))
   1,2-Diacyl-sn-glycerol(16:0/16:1(9Z)) + Phosphatidylcholine(18:0/16:1(9Z)) -> 1-18:0-2-lysophosphatidylcholine + Triacylglycerol (16:0/16:1(9Z)/16:1(9Z))  (cytosol)
   Genes: PHATRDRAFT_49702

817. Phospholipid: diacylglycerol acyltransferase (16:0/16:1(9Z)/16:1(9Z))
   1,2-Diacyl-sn-glycerol(16:0/16:1(9Z)) + Phosphatidylcholine(18:1(9Z)/16:1(9Z)) -> 1-18:1(9Z)-2-lysophosphatidylcholine + Triacylglycerol (16:0/16:1(9Z)/16:1(9Z))  (cytosol)
   Genes: PHATRDRAFT_49702

818. Phospholipid: diacylglycerol acyltransferase (16:0/16:1(9Z)/16:1(9Z))
   1,2-Diacyl-sn-glycerol(16:0/16:1(9Z)) + Phosphatidylcholine(20:5(5Z,8Z,11Z,14Z,17Z)/16:1(9Z)) -> 1-20:5(5Z,8Z,11Z,14Z,17Z)-2-lysophosphatidylcholine + Triacylglycerol (16:0/16:1(9Z)/16:1(9Z))  (cytosol)
   Genes: PHATRDRAFT_49702

819. Phospholipid: diacylglycerol acyltransferase (16:0/16:1(9Z)/16:1(9Z))
   1,2-Diacyl-sn-glycerol(16:0/16:1(9Z)) + Phosphatidylcholine(22:6(4Z,7Z,10Z,13Z,16Z,19Z)/16:1(9Z)) -> 1-22:6(4Z,7Z,10Z,13Z,16Z,19Z)-2-lysophosphatidylcholine + Triacylglycerol (16:0/16:1(9Z)/16:1(9Z))  (cytosol)
   Genes: PHATRDRAFT_49702

820. Phospholipid: diacylglycerol acyltransferase (20:5(5Z,8Z,11Z,14Z,17Z)/20:5(5Z,8Z,11Z,14Z,17Z)/18:2(9Z,12Z))
   1,2-Diacyl-sn-glycerol(20:5(5Z,8Z,11Z,14Z,17Z)/20:5(5Z,8Z,11Z,14Z,17Z)) + Phosphatidylethanolamine(14:0/18:2(9Z,12Z)) -> 1-Acyl-sn-glycero-3-phosphoethanolamine (n-C14:0) + Triacylglycerol (20:5(5Z,8Z,11Z,14Z,17Z)/20:5(5Z,8Z,11Z,14Z,17Z)/18:2(9Z,12Z))  (cytosol)
   Genes: PHATRDRAFT_49702

821. Phospholipid: diacylglycerol acyltransferase (20:5(5Z,8Z,11Z,14Z,17Z)/20:5(5Z,8Z,11Z,14Z,17Z)/18:2(9Z,12Z))
   1,2-Diacyl-sn-glycerol(20:5(5Z,8Z,11Z,14Z,17Z)/20:5(5Z,8Z,11Z,14Z,17Z)) + Phosphatidylethanolamine(16:0/18:2(9Z,12Z)) -> 1-Acyl-sn-glycero-3-phosphoethanolamine (n-C16:0) + Triacylglycerol (20:5(5Z,8Z,11Z,14Z,17Z)/20:5(5Z,8Z,11Z,14Z,17Z)/18:2(9Z,12Z))  (cytosol)
   Genes: PHATRDRAFT_49702

822. Phospholipid: diacylglycerol acyltransferase (20:5(5Z,8Z,11Z,14Z,17Z)/20:5(5Z,8Z,11Z,14Z,17Z)/18:2(9Z,12Z))
   1,2-Diacyl-sn-glycerol(20:5(5Z,8Z,11Z,14Z,17Z)/20:5(5Z,8Z,11Z,14Z,17Z)) + Phosphatidylethanolamine(16:1(9Z)/18:2(9Z,12Z)) -> 1-Acyl-sn-glycero-3-phosphoethanolamine (n-C16:1) + Triacylglycerol (20:5(5Z,8Z,11Z,14Z,17Z)/20:5(5Z,8Z,11Z,14Z,17Z)/18:2(9Z,12Z))  (cytosol)
   Genes: PHATRDRAFT_49702

823. Phospholipid: diacylglycerol acyltransferase (20:5(5Z,8Z,11Z,14Z,17Z)/20:5(5Z,8Z,11Z,14Z,17Z)/18:2(9Z,12Z))
   1,2-Diacyl-sn-glycerol(20:5(5Z,8Z,11Z,14Z,17Z)/20:5(5Z,8Z,11Z,14Z,17Z)) + Phosphatidylethanolamine(18:0/18:2(9Z,12Z)) -> 1-Acyl-sn-glycero-3-phosphoethanolamine (n-C18:0) + Triacylglycerol (20:5(5Z,8Z,11Z,14Z,17Z)/20:5(5Z,8Z,11Z,14Z,17Z)/18:2(9Z,12Z))  (cytosol)
   Genes: PHATRDRAFT_49702

824. Phospholipid: diacylglycerol acyltransferase (20:5(5Z,8Z,11Z,14Z,17Z)/20:5(5Z,8Z,11Z,14Z,17Z)/18:2(9Z,12Z))
   1,2-Diacyl-sn-glycerol(20:5(5Z,8Z,11Z,14Z,17Z)/20:5(5Z,8Z,11Z,14Z,17Z)) + Phosphatidylethanolamine(18:2(9Z,12Z)/18:2(9Z,12Z)) -> 1-18:2(9Z,12Z)-2-lysophosphatidylethanolamine + Triacylglycerol (20:5(5Z,8Z,11Z,14Z,17Z)/20:5(5Z,8Z,11Z,14Z,17Z)/18:2(9Z,12Z))  (cytosol)
   Genes: PHATRDRAFT_49702

825. Phospholipid: diacylglycerol acyltransferase (20:5(5Z,8Z,11Z,14Z,17Z)/20:5(5Z,8Z,11Z,14Z,17Z)/18:2(9Z,12Z))
   1,2-Diacyl-sn-glycerol(20:5(5Z,8Z,11Z,14Z,17Z)/20:5(5Z,8Z,11Z,14Z,17Z)) + Phosphatidylethanolamine(18:1(9Z)/18:2(9Z,12Z)) -> 1-Acyl-sn-glycero-3-phosphoethanolamine (n-C18:1) + Triacylglycerol (20:5(5Z,8Z,11Z,14Z,17Z)/20:5(5Z,8Z,11Z,14Z,17Z)/18:2(9Z,12Z))  (cytosol)
   Genes: PHATRDRAFT_49702

826. Phospholipid: diacylglycerol acyltransferase (20:5(5Z,8Z,11Z,14Z,17Z)/20:5(5Z,8Z,11Z,14Z,17Z)/18:2(9Z,12Z))
   1,2-Diacyl-sn-glycerol(20:5(5Z,8Z,11Z,14Z,17Z)/20:5(5Z,8Z,11Z,14Z,17Z)) + Phosphatidylethanolamine(20:5(5Z,8Z,11Z,14Z,17Z)/18:2(9Z,12Z)) -> 1-20:5(5Z,8Z,11Z,14Z,17Z)-2-lysophosphatidylethanolamine + Triacylglycerol (20:5(5Z,8Z,11Z,14Z,17Z)/20:5(5Z,8Z,11Z,14Z,17Z)/18:2(9Z,12Z))  (cytosol)
   Genes: PHATRDRAFT_49702

827. Phospholipid: diacylglycerol acyltransferase (20:5(5Z,8Z,11Z,14Z,17Z)/20:5(5Z,8Z,11Z,14Z,17Z)/18:2(9Z,12Z))
   1,2-Diacyl-sn-glycerol(20:5(5Z,8Z,11Z,14Z,17Z)/20:5(5Z,8Z,11Z,14Z,17Z)) + Phosphatidylethanolamine(22:6(4Z,7Z,10Z,13Z,16Z,19Z)/18:2(9Z,12Z)) -> 1-22:6(4Z,7Z,10Z,13Z,16Z,19Z)-2-lysophosphatidylethanolamine + Triacylglycerol (20:5(5Z,8Z,11Z,14Z,17Z)/20:5(5Z,8Z,11Z,14Z,17Z)/18:2(9Z,12Z))  (cytosol)
   Genes: PHATRDRAFT_49702

828. Phospholipid: diacylglycerol acyltransferase (20:5(5Z,8Z,11Z,14Z,17Z)/20:5(5Z,8Z,11Z,14Z,17Z)/18:3(6Z,9Z,12Z))
   1,2-Diacyl-sn-glycerol(20:5(5Z,8Z,11Z,14Z,17Z)/20:5(5Z,8Z,11Z,14Z,17Z)) + Phosphatidylcholine(14:0/18:3(6Z,9Z,12Z)) -> 1-14:0-2-lysophosphatidylcholine + Triacylglycerol (20:5(5Z,8Z,11Z,14Z,17Z)/20:5(5Z,8Z,11Z,14Z,17Z)/18:3(6Z,9Z,12Z))  (cytosol)
   Genes: PHATRDRAFT_49702

829. Phospholipid: diacylglycerol acyltransferase (20:5(5Z,8Z,11Z,14Z,17Z)/20:5(5Z,8Z,11Z,14Z,17Z)/18:3(6Z,9Z,12Z))
   1,2-Diacyl-sn-glycerol(20:5(5Z,8Z,11Z,14Z,17Z)/20:5(5Z,8Z,11Z,14Z,17Z)) + Phosphatidylcholine(16:0/18:3(6Z,9Z,12Z)) -> 1-16:0-2-lysophosphatidylcholine + Triacylglycerol (20:5(5Z,8Z,11Z,14Z,17Z)/20:5(5Z,8Z,11Z,14Z,17Z)/18:3(6Z,9Z,12Z))  (cytosol)
   Genes: PHATRDRAFT_49702

830. Phospholipid: diacylglycerol acyltransferase (14:0/20:5(5Z,8Z,11Z,14Z,17Z)/20:5(5Z,8Z,11Z,14Z,17Z))
   1,2-Diacyl-sn-glycerol(14:0/20:5(5Z,8Z,11Z,14Z,17Z)) + Phosphatidylcholine(18:1(9Z)/20:5(5Z,8Z,11Z,14Z,17Z)) -> 1-18:1(9Z)-2-lysophosphatidylcholine + Triacylglycerol (14:0/20:5(5Z,8Z,11Z,14Z,17Z)/20:5(5Z,8Z,11Z,14Z,17Z))  (cytosol)
   Genes: PHATRDRAFT_49702

831. Phospholipid: diacylglycerol acyltransferase (14:0/20:5(5Z,8Z,11Z,14Z,17Z)/20:5(5Z,8Z,11Z,14Z,17Z))
   1,2-Diacyl-sn-glycerol(14:0/20:5(5Z,8Z,11Z,14Z,17Z)) + Phosphatidylcholine(20:5(5Z,8Z,11Z,14Z,17Z)/20:5(5Z,8Z,11Z,14Z,17Z)) -> 1-20:5(5Z,8Z,11Z,14Z,17Z)-2-lysophosphatidylcholine + Triacylglycerol (14:0/20:5(5Z,8Z,11Z,14Z,17Z)/20:5(5Z,8Z,11Z,14Z,17Z))  (cytosol)
   Genes: PHATRDRAFT_49702

832. Phospholipid: diacylglycerol acyltransferase (22:6(4Z,7Z,10Z,13Z,16Z,19Z)/20:5(5Z,8Z,11Z,14Z,17Z)/22:6(4Z,7Z,10Z,13Z,16Z,19Z))
   1,2-Diacyl-sn-glycerol(22:6(4Z,7Z,10Z,13Z,16Z,19Z)/20:5(5Z,8Z,11Z,14Z,17Z)) + Phosphatidylethanolamine(20:5(5Z,8Z,11Z,14Z,17Z)/22:6(4Z,7Z,10Z,13Z,16Z,19Z)) -> 1-20:5(5Z,8Z,11Z,14Z,17Z)-2-lysophosphatidylethanolamine + Triacylglycerol (22:6(4Z,7Z,10Z,13Z,16Z,19Z)/20:5(5Z,8Z,11Z,14Z,17Z)/22:6(4Z,7Z,10Z,13Z,16Z,19Z))  (cytosol)
   Genes: PHATRDRAFT_49702

833. Phospholipid: diacylglycerol acyltransferase (14:0/20:5(5Z,8Z,11Z,14Z,17Z)/20:5(5Z,8Z,11Z,14Z,17Z))
   1,2-Diacyl-sn-glycerol(14:0/20:5(5Z,8Z,11Z,14Z,17Z)) + Phosphatidylcholine(22:6(4Z,7Z,10Z,13Z,16Z,19Z)/20:5(5Z,8Z,11Z,14Z,17Z)) -> 1-22:6(4Z,7Z,10Z,13Z,16Z,19Z)-2-lysophosphatidylcholine + Triacylglycerol (14:0/20:5(5Z,8Z,11Z,14Z,17Z)/20:5(5Z,8Z,11Z,14Z,17Z))  (cytosol)
   Genes: PHATRDRAFT_49702

Subsystem: Triacylglycerol biosynthesis